Thyminose (Saccharomyces cerevisiae): relations recorded in KEGG
Pathway Commons derived these pairs by rule from the database's reactions. Any PMIDs belong to those reactions, and may not test the pair.

Thyminose is produced from 2-deoxy-D-ribose 5-phosphate.
Thyminose is used to produce 2-deoxy-D-ribose 5-phosphate.